A KEGG ortholog group

Reactions catalysed
  Adipate semialdehyde + NADP+ + H2O <=> Adipate + NADPH + H+ (R05099)

Pathways
  Caprolactam degradation (map00930)
  Metabolic pathways (map01100)
  Microbial metabolism in diverse environments (map01120)
  Degradation of aromatic compounds (map01220)

Functional classification
  Enzymes > 1. Oxidoreductases > 1.2  Acting on the aldehyde or oxo group of donors > 1.2.1  With NAD+ or NADP+ as acceptor > 1.2.1.4  aldehyde dehydrogenase (NADP+)

Name of this ortholog: NADP-dependent aldehyde dehydrogenase
KEGG ortholog K14519
Symbol: aldH
EC: 1.2.1.4

Cross-references
  GO: 0033721

References
  Ahvazi B et al. Crystal structure of the NADP+-dependent aldehyde dehydrogenase from Vibrio harveyi: structural implications for cofactor specificity and affinity. Biochem J 349 Pt 3:853-61 (2000) doi:10.1042/bj3490853
